7-methylbenzanthracene
Rattus norvegicus, Comparative Toxicogenomics Database, MeSH C021219

7-methylbenzanthracene results in increased expression of mRNA:
- Akr1c14, Cyp1a1, Cyp1b1 (PMID 18205319)

7-methylbenzanthracene binds to protein:
- Ahr (PMID 3024361)

7-methylbenzanthracene results in increased activity of protein:
- Ahr (PMID 18205319)
